# ALIS5, ALA-interacting subunit 5 (Arabidopsis thaliana)

Lipid-related gene in the LIPID MAPS Proteome Database (LMP009806). Gene ID 844283. UniProt Q8L8W0.

Synonyms: ALA-interacting subunit 5; ALIS5; T8K14.13; T8K14_13
Alternate names: ALA-interacting subunit 5
Function: Required for the lipid transport activity of the ALA/ALIS P4-ATPase complex. {ECO:0000250}.
Similarity: Belongs to the CDC50/LEM3 family. {ECO:0000305}.
Subcellular Location: Golgi apparatus membrane {ECO:0000269 PubMed:20053675}; Multi-pass membrane protein {ECO:0000269 PubMed:20053675}. Prevacuolar compartment membrane {ECO:0000269 PubMed:20053675}; Multi-pass membrane protein {ECO:0000269 PubMed:20053675}. Endoplasmic reticulum membrane {ECO:0000269 PubMed:20053675}; Multi-pass membrane protein {ECO:0000269 PubMed:20053675}. Note=In a heterologous system, the final intracellular localization after exit from the endoplasmic reticulum is the prevacuolar compartment in the presence of ALA2 and the Golgi in the presence of ALA3.
Subunit: Interacts with ALA2 and ALA3 in a heterologous system. {ECO:0000269 PubMed:18344284, ECO:0000269 PubMed:20053675}.
Tissue Specificity: Expressed in roots, leaves, stems, flowers and siliques. {ECO:0000269 PubMed:18344284}.
GO component: Golgi apparatus (IEA); endoplasmic reticulum (IEA); integral component of membrane (IEA); plasma membrane (IDA)
Domains: CDC50/LEM3 family